MNXR112498: R09046

Reaction: Dihydroshikonofuran (MNXM11387) = Dihydroechinofuran (MNXM17285)
Not balanced or not checked.

The same reaction in each source database:
- KEGG R09046: Dihydroshikonofuran <=> Dihydroechinofuran
- ModelSEED rxn15916 (R09046): Dihydroshikonofuran = 2 H+ + Dihydroechinofuran
